Selenocysteinyl-tRNA(Sec) biosynthesis in Lactococcus lactis subsp. cremoris (strain MG1363)

Class: Aminoacyl-tRNA biosynthesis

Sub-pathway: L-seryl-tRNA(Sec) from L-serine and tRNA(Sec)
Step 1 of 1: Serine--tRNA ligase, gene serS (llmg_0722), UniProt A2RJ76, EC 6.1.1.11
  tRNA(Ser) + L-serine + ATP = L-seryl-tRNA(Ser) + AMP + diphosphate + H(+) [RHEA:12292]
  tRNA(Sec) + L-serine + ATP = L-seryl-tRNA(Sec) + AMP + diphosphate + H(+) [RHEA:42580]
  Location: Cytoplasm
  Evidence for the pathway: by sequence model
